# Zur regulon

Organism: Pseudomonas fluorescens Pf-5
Source: RegPrecise 3
Regulator type: Transcription factor
Regulation mode: repressor
Size: 21 genes in 10 operons
Method: comparative genomics reconstruction; positions are relative to the first gene's start codon

Regulated operons:
Operon omr
  Site: GAGATGTTATATTGTATCAATCA at -113 (score 5.2)
  omr (PFL_4912): Zinc-regulated outer membrane receptor
Operon dksA2-yciC-PF08856-yciC2
  Site: GTGTTGTTATAATATAACATAAA at -48 (score 5.9)
  dksA2 (PFL_6174): C4-type zinc finger protein, DksA/TraR family
  yciC (PFL_6173): Putative metal chaperone, GTPase of COG0523 family
  PF08856 (PFL_6172): hypothetical protein
  yciC2 (PFL_6171): Putative metal chaperone, GTPase of COG0523 family
Operon PA5537
  Site: TTTATGTTATATTATAACAACAC at -96 (score 5.4)
  PA5537 (PFL_6175): hypothetical protein
Operon folE2-znuC2-znuB2-znuA2-hisI2-can-pyrC2
  Site: GCATTGTTATAATATAACATGTG at -50 (score 5.1)
  folE2 (PFL_6177): GTP cyclohydrolase I (EC 3.5.4.16) type 2
  znuC2 (PFL_6178): Zinc ABC transporter, ATP-binding protein ZnuC
  znuB2 (PFL_6179): Zinc ABC transporter, inner membrane permease protein ZnuB
  znuA2 (PFL_6180): Zinc ABC transporter, periplasmic-binding protein ZnuA
  hisI2 (PFL_6181): Phosphoribosyl-AMP cyclohydrolase (EC 3.5.4.19)
  can (PFL_6182): Carbonic anhydrase (EC 4.2.1.1)
  pyrC2 (PFL_6183): Dihydroorotase (EC 3.5.2.3)
Operon zbp
  Site: CGATTGTTATAAGATCACATAAC at -54 (score 5.5)
  zbp (PFL_5528): Predicted zinc-binding protein
Operon amiA
  Site: CACATGTTATATTATAACAATGC at -102 (score 5.6)
  amiA (PFL_6176): N-acetylmuramoyl-L-alanine amidase (EC 3.5.1.28)
Operon rpmE2
  Site: GATATGTTATTGTATAACGCATC at -51 (score 5.3)
  rpmE2 (PFL_4896): LSU ribosomal protein L31p
Operon zur-znuC-znuB
  Site: AACGGGTAACATAATAACGTCTC at -44 (score 3.7)
  zur (PFL_0078): Zinc uptake regulation protein ZUR
  znuC (PFL_0077): Zinc ABC transporter, ATP-binding protein ZnuC
  znuB (PFL_0076): Zinc ABC transporter, inner membrane permease protein ZnuB
Operon znuA
  Site: GAGACGTTATTATGTTACCCGTT at -36 (score 4.6)
  znuA (PFL_0079): Zinc ABC transporter, periplasmic-binding protein ZnuA
Operon rpmJ
  Site: AATATGATATGTTATTACATTAG at -47 (score 4.8)
  rpmJ (PFL_3806): LSU ribosomal protein L36p

Biological process: Zinc homeostasis
Effector: Zinc ion, (Zn2+)
Regulator family: FUR
Regulator locus tag: PFL_0078
Regulog: Zur - Pseudomonadaceae
